Curated chemical-gene interactions, Comparative Toxicogenomics Database
Organism: Mus musculus

The compound results in decreased expression of protein:
- Il1b, Il6, Tnf (PMID 10193745)

The compound results in decreased expression of mRNA:
- Nos2 (PMID 10193745)

Interactions in context:
- [the compound results in decreased expression of NOS2 protein] which results in decreased abundance of Nitric Oxide (PMID 10193745)

Effects on cell and tissue processes:
- the compound results in decreased interleukin-1 beta production, in Heart (PMID 10193745)
- the compound results in decreased interleukin-6 production, in Heart (PMID 10193745)
- the compound results in decreased nitric oxide production involved in inflammatory response, in Heart (PMID 10193745)
- the compound results in decreased nitric-oxide synthase biosynthetic process, in Heart (PMID 10193745)
- the compound results in decreased tumor necrosis factor production, in Heart (PMID 10193745)

Compound: pimobendan (MeSH C041648)
